Organism: Vibrionales
Source: RegPrecise 3
Regulator type: Transcription factor
Regulation mode: repressor (activator)
Genomes: Photobacterium profundum SS9 (3 genes); Vibrio angustum S14 (3 genes)
Most common sites: CGATATGTAGTAAGGTATATATCG, CGATATGTAGTTTACTATATATCG

Regulated gene orthologs, most conserved first:
- modA (Molybdate ABC transporter, substrate-binding protein): 2 of 2 genomes (PBPRB1349, VAS14_11339)
- modB (Molybdate ABC transporter, permease protein): 2 of 2 genomes (PBPRB1348, VAS14_11344)
- modC (Molybdate ABC transporter, ATP-binding protein): 2 of 2 genomes (PBPRB1347, VAS14_11349)

Regulog: ModE - Vibrionales
Biological process: Molybdenum homeostasis
Effector: Molybdate
Regulator family: ModE
